Pathway figure: Molecular Chaperones and Thyroid Cancer
Paper: Molecular Chaperones and Thyroid Cancer. Letizia Paladino, et al. Int J Mol Sci. 2021 Apr;22(8):4196. PMC8073690, F3

Caption: Hsp90 is involved in cancer development in pathways critical for the cell growth, invasiveness, and survival. Hsp90 regulates the hypoxia-inducible factor (HIF)-1α activity [] (A), and together with chaperone p23, binds the human telomerase reverse transcriptase (hTERT) [] (B), causing evasion from apoptosis and metastasis. (C) The components of the PI3K/AKT/mTOR pathway are Hsp90 clients, indicating the chaperone’s role in the regulation of autophagy. Therefore, autophagy has a pro-survival function [,]. (D) The tumor necrosis factor receptor-associated protein 1 (TRAP1) is involved in TCs: it is thought to enhance ERK phosphorylation and cell cycle progression, leading to a dampening of apoptosis by activation of the RAS/RAF/ERK pathway [].
